Pathway figure: Fibroblast growth factor receptor (FGFR) structure, FGFR signaling, and specificity of the FGF–FGFR interaction
Paper: Role of fibroblast growth factor receptor 4 in cancer. Shuya Tang, et al. Cancer Sci. 2018 Oct;109(10):3024-3031. PMC6172014, F1
Text mining of the figure suggests these Homo sapiens genes: FRS2, GRB2, IL1B
Text mining of the figure suggests these Mus musculus genes: Frs2, Grb2, ras, Sta, Fgfr1, Fgfr2, Il1b, Fgfr3, Fgfr4, pc, pk

Caption: Fibroblast growth factor receptor (FGFR) structure, FGFR signaling, and specificity of the FGF–FGFR interaction. A, FGFR consist of an extracellular domain that contains 3 immunoglobulin domains (D1‐D3), a transmembrane domain, and an intracellular tyrosine kinase domain. B, The formation of a 2:2:2 FGFR‐FGF‐heparan sulfate proteoglycan (HSPG) complex results in receptor dimerization and transphosphorylation at several tyrosine residues in the intracellular portion of FGFR. Activated FGFR causes the activation of the RAS–RAF–MAPK and PI3K‐AKT signaling pathway. Some other signaling pathways can also be activated by FGFR, including signal transducer and activator of transcription (STAT)‐dependent signaling. Several negative regulators are involved in FGFR signaling, such as SPRY and MKP3. C, Specificity of FGF ligands for FGFR‐IIIb and FGFR‐IIIc isoforms. DAG, diacylglycerol; PIP2, phosphatidylinositol‐4,5‐biphosphate; PIP3, phosphatidylinositol‐3,4,5‐triphosphate; PLCγ, phospholipase γ; SPRY, sprouty
